Raet1b (MGI:MGI:109432)
Organism: Mus musculus, Murine cytomegalovirus (strain Smith)
Type: Gene Ontology causal activity model

Annotated activities:
- Raet1b acts causally upstream of or within positive regulation of natural killer cell activation [PMID 12645935]
- Raet1b acts causally upstream of or within positive regulation of nitric oxide biosynthetic process [PMID 12645935]
- Raet1b acts causally upstream of or within cellular response to lipopolysaccharide (occurs in macrophage) [PMID 14764662]
- Raet1b acts causally upstream of or within cellular response to exogenous dsRNA (occurs in macrophage) [PMID 14764662]
- Raet1b acts causally upstream of or within defense response to bacterium [PMID 14764662]
- Raet1b acts causally upstream of or within susceptibility to natural killer cell mediated cytotoxicity [PMID 12645935]
- Raet1b acts causally upstream of or within positive regulation of type II interferon production [PMID 12645935]
- Raet1b acts causally upstream of or within positive regulation of macrophage activation [PMID 12645935]
- Raet1b acts causally upstream of or within positive regulation of immune response to tumor cell [PMID 12645935]
- Raet1b has protein binding; input m152 [PMID 20166740]
- Raet1b has protein binding; input Klrk1 [PMID 12645935]
Other statements:
- Raet1b (located in external side of plasma membrane (part of T cell)) [PMID 12645935]
- Raet1b (located in external side of plasma membrane) [PMID 20166740]